Germacrene C (cpd20994) in ModelSEED biochemistry

formula C15H24, charge 0, mass 204.0; SMILES C/C1=C\C=C(\C(C)C)CC/C(C)=C/CC1; InChIKey WYGLLWYGQRUNLF-XZCMGSLHSA-N

Synonyms: (1E,3E,7E)-4-isopropyl-1,7-dimethylcyclodeca-1,3,7-triene; Germacren C

KEGG C19747; MetaCyc CPD-8745; ChEBI 61478

Formed in:
- Farnesyldiphosphate => PPi + Germacrene C (rxn16466, EC 4.2.3.60)
- (2Z,6Z)-Farnesyl diphosphate => PPi + Germacrene C (rxn56595)